Pathway figure: Functions of Coronavirus Accessory Proteins: Overview of the State of the Art
Paper: Functions of Coronavirus Accessory Proteins: Overview of the State of the Art. Puxian Fang, et al. Viruses. 2021 Jun;13(6):1139. PMC8231932, F2
Text mining of the figure suggests these Homo sapiens genes: MAVS, TBK1, IRF3, TRAF3, TYK2, LZTR1
Text mining of the figure suggests these Mus musculus genes: Mavs, Tbk1, Irf3, Traf3, Ifna, Tyk2, Stat1, Stat2

Caption: Regulation of innate immune interferon responses by coronavirus accessory proteins. Schematic diagram representing the induction and signaling transduction of type I interferon during coronavirus infection and the known modulatory mechanisms of accessory proteins. PRRs (RIG-I and MDA5) are activated to trigger a series of signaling pathway activations, such as IRF3 and NF-κB, for the induction of IFN. IFNs then bind to IFNAR and activate the JAK-STAT signaling pathway to trigger ISGs. Coronavirus accessory proteins regulating the pathway are shown in red. A question mark indicates the unknown IFN antagonistic mechanism. Abbreviations: dsRNA, double-stranded RNA; PACT, protein activator of protein kinase R; RIG-I, retinoic acid-inducible gene I; MDA5, melanoma differentiation-associated gene 5; MAVS, mitochondrial antiviral signaling protein; TRAF3, TNF receptor-associated factor 3; HSP70, heat shock protein 70; TBK1, TANK-binding kinase 1; IKKε, inhibitor of κB kinase ε; IRF3, interferon regulatory factor 3; NEMO, NF-κB essential modulator; IKKα, inhibitor of κB kinase α; IKKβ, inhibitor of κB kinase β; IκBα, inhibitor of nuclear factor kappa-B; NF-κB, nuclear factor kappa-B; KAPN-α4, karyopherin-α4; TYK2, tyrosine kinase 2; JAK1, Janus kinase 1; STAT1/2, signal transducer and activator of transcription 1/2; IRF9, interferon regulatory factor 9; ISGF3, IFN-stimulated gene factor 3; OAS, oligoadenylate synthetase; PKR, protein kinase R; ISRE, IFN-stimulated response element; P, phosphate.
